Pathway figure: Endogenously derived chemerin mediates a tumor-suppressive effect through inhibition of Wnt/Beta-catenin signaling in adrenocortical carcinoma
Paper: More Than an Adipokine: The Complex Roles of Chemerin Signaling in Cancer. Kerry B. Goralski, et al. Int J Mol Sci. 2019 Oct;20(19):4778. PMC6801800, F6
Candidate Homo sapiens genes, from OCR of the figure and alias matching: APC, GSK3B, CTNNB1

Caption: Endogenously derived chemerin mediates a tumor-suppressive effect through inhibition of Wnt/β-catenin signaling in adrenocortical carcinoma. In adrenocortical carcinoma, chemerin expression becomes suppressed due to CpG hypermethylation resulting in low intracellular chemerin concentrations. β-catenin accumulates and migrates to the nucleus where TCF/LEF genes are turned on mediating (+) cell growth, proliferation, and invasion. Based on the known feedback inhibition of chemerin1 on Wnt/β-catenin signaling, it is also possible that low chemerin1 expression could contribute to the activation of Wnt/β-catenin in adrenocortical carcinoma cells. When tumor chemerin production is increased, by unknown (?) intracellular mechanisms (and possibly autocrine signaling through chemerin1), β-catenin is targeted for phosphorylation and proteasomal degradation reducing the expression of TCF/LEF genes and inhibiting (−) cell growth, proliferation, and invasion. APC, APC Regulator of Wnt Signaling Pathway; GSK3β, glycogen synthase kinase 3β; CK-1, casein kinase 1. (?) unknown or possible but unconfirmed mechanism.
